2 reactions in ModelSEED biochemistry, ordered through shared intermediates.

1. rxn03182 | CMP-3-deoxy-D-manno-oct-2-ulosonate:lipid IVA 3-deoxy-D-manno-oct-2-ulosonate transferase | CMP-KDO + Lipid IV(A) => CMP + H+ + KDO-lipid IV(A) | EC 2.4.99.12
2. rxn03439 | CMP-3-deoxy-D-manno-oct-2-ulosonate:(KDO)-lipid IVA 3-deoxy-D-manno-oct-2-ulosonate transferase | CMP-KDO + KDO-lipid IV(A) => CMP + H+ + kdo2-lipid iva | EC 2.4.99.13

Name of this MetaCyc pathway: Kdo transfer to lipid IVA I
Classes: Kdo Transfer to Lipid IVA; Lipopolysaccharide Biosynthesis; Cell Structure Biosynthesis; Fatty Acid and Lipid Biosynthesis
Contained in: Kdo transfer to lipid IVA III (Chlamydia); superpathway of (Kdo)2-lipid A biosynthesis; superpathway of lipopolysaccharide biosynthesis